ZNRF3 (Homo sapiens): relations recorded in Comparative Toxicogenomics Database
Pathway Commons computed the links between genes from records about chemicals. Many just mean that two genes share a chemical or a treatment in the cited papers.

ZNRF3 has its expression controlled by INS [PMID 28628672]; NOG [PMID 27188386].
ZNRF3 is affected by 17beta-estradiol [PMID 31614463]; 3-isobutyl-1-methyl-7H-xanthine [PMID 28628672]; Arsenic Trioxide [PMID 15894607]; CGP 52608 [PMID 28238834]; aflatoxin B1 [PMID 30157460]; benzo[a]pyrene [PMID 19770486, 20064835, 20106945, 21632981, 26238291, 30157460]; benzo[a]pyrene diol epoxide I [PMID 19150397, 20382639]; benzo[e]pyrene [PMID 30157460]; bisphenol A [PMID 28628672, 31601247]; butanal [PMID 26079696]; caffeine [PMID 35688186]; cisplatin [PMID 21603599]; copper(II) sulfate [PMID 19549813]; cyclosporin A [PMID 25562108]; dexamethasone [PMID 28628672]; dicrotophos [PMID 28302478]; dorsomorphin [PMID 27188386]; formaldehyde [PMID 20655997]; indometacin [PMID 28628672]; leflunomide [PMID 28988120]; methapyrilene [PMID 30157460]; methyl methanesulfonate [PMID 23649840, 26011545]; methylmercury chloride [PMID 23179753]; paracetamol [PMID 21420995]; phenylmercury acetate [PMID 26272509, 27188386].
ZNRF3 is affected by quercetin [PMID 21632981]; silicon dioxide [PMID 25895662]; sodium arsenite [PMID 34032870]; trichostatin A [PMID 24935251]; valproic acid [PMID 17963808, 23179753, 25979313, 27188386, 29154799]; versicolorin A [PMID 32106047]; zoledronic acid [PMID 24714768].
ZNRF3 is in a complex with RORA.